CPNE4 (copine IV)
Signalling relations curated in SPIKE. Organism: Homo sapiens.

Member of: Rhodopsin-alpha (family)
Interacts with: MYCBP (IP) [PMID 16189514]; ACTB (IP) [PMID 16189514]; PDCD6 (IP) [PMID 16189514]; BCOR (IP) [PMID 16713569]; CPNE1 (IP) [PMID 16189514]